Reaction: 2 UDP (MNXM1102128) + ternatin C5 (MNXM1371481) + 2 H(+) (MNXM1) = 2 UDP-alpha-D-glucose (MNXM1364019) + delphinidin 3-O-(6''-O-malonyl)-beta-D-glucoside (MNXM1371395)
Mass and charge balanced.
Compounds:
- UDP (MNXM1102128; chebi:58223), C9H11N2O12P2, charge -3, SMILES O=C1C=CN([C@@H]2O[C@H](COP(=O)([O-])OP(=O)([O-])[O-])[C@@H](O)[C@H]2O)C(=O)N1
- ternatin C5 (MNXM1371481; chebi:58912), C36H40O25, charge -2, SMILES O=C([O-])CC(=O)OC[C@H]1O[C@@H](OC2=CC3=C([O-])C=C([O-])C=C3[O+]=C2C2=CC(O[C@@H]3O[C@H](CO)[C@@H](O)[C@H](O)[C@H]3O)=C(O)C(O[C@@H]3O[C@H](CO)[C@@H](O)[C@H](O)[C@H]3O)=C2)[C@H](O)[C@@H](O)[C@@H]1O
- H(+) (MNXM1; mnx:PROTON), H, charge 1, SMILES [H+]
- UDP-alpha-D-glucose (MNXM1364019; chebi:58885), C15H22N2O17P2, charge -2, SMILES O=C1C=CN([C@@H]2O[C@H](COP(=O)([O-])OP(=O)([O-])O[C@H]3O[C@H](CO)[C@@H](O)[C@H](O)[C@H]3O)[C@@H](O)[C@H]2O)C(=O)N1
- delphinidin 3-O-(6''-O-malonyl)-beta-D-glucoside (MNXM1371395; chebi:77887), C24H20O15, charge -2, SMILES O=C([O-])CC(=O)OC[C@H]1O[C@@H](OC2=CC3=C([O-])C=C([O-])C=C3[O+]=C2C2=CC(O)=C(O)C(O)=C2)[C@H](O)[C@@H](O)[C@@H]1O

The same reaction in each source database:
- KEGG: 2 UDP-glucose + Delphinidin 3-O-(6''-O-malonyl)-beta-D-glucoside <=> 2 UDP + Ternatin C5
- Rhea: delphinidin 3-O-(6''-O-malonyl)-beta-D-glucoside + 2 UDP-alpha-D-glucose = ternatin C5 + 2 UDP + 2 H(+)

Names: UDP-glucose:delphinidin 3-O-(6''-O-malonyl)-beta-D-glucoside 3',5'-O-glucosyltransferase; delphinidin 3',5'-O-glucosyltransferase
EC numbers: 2.4.1.249 (delphinidin 3',5'-O-glucosyltransferase)
Source identifiers: KEGG R10063, Rhea 32355
MetaNetX MNXR197590
